Polypeptide chain elongation in Alkaliphilus metalliredigens (strain QYMF)

Class: Protein biosynthesis

Member: Elongation factor P, gene efp (Amet_2490), UniProt A6TR25
  Location: Cytoplasm
  Function: Involved in peptide bond synthesis. Stimulates efficient translation and peptide-bond synthesis on native or reconstituted 70S ribosomes in vitro. Probably functions indirectly by altering the affinity of the ribosome for aminoacyl-tRNA, thus increasing their reactivity as acceptors for peptidyl transferase.
  Evidence for the pathway: by sequence model
